7,8-Dihydroneopterin 3'-triphosphate (cpd02978) in ModelSEED biochemistry

formula C9H12N5O13P3, charge -4, mass 492.0; SMILES N=c1[nH]c2c(c(=O)[nH]1)N=C([C@H](O)[C@H](O)COP(=O)([O-])OP(=O)([O-])OP(=O)([O-])[O-])CN2; InChIKey DGGUVLXVLHAAGT-XINAWCOVSA-J

Synonyms: (2R,3S)-3-(2-amino-4-oxo-3,4,7,8-tetrahydropteridin-6-yl)-2,3-dihydroxypropyl triphosphate; 2-Amino-4-hydroxy-6-(erythro-1,2,3-trihydroxypropyl)dihydropteridine triphosphate; 2-Amino-4-hydroxy-6--erythro-1-2-3-trihydroxypropyldihydropteridinetriphosphate; 2-amino-4-hydroxy-6-(erythro-1,2,3-trihydroxypropyl)dihydropteridine triphosphate; 6-(D-erythro-1',2',3'-trihydroxypropyl)-7,8-dihydropterin-3'-triphosphate; 6-(L-erythro-1,2-Dihydroxypropyl 3-triphosphate)-7,8-dihydropterin; 6-[(1S,2R)-1,2-Dihydroxy-3-triphosphooxypropyl]-7,8-dihydropterin; 7,8-dihydroneopterin 3'-triphosphate tetraanion

KEGG C04895; MetaCyc DIHYDRONEOPTERIN-P3; ChEBI 58462; BiGG ahdt

Formed in:
- H2O + GTP => Formate + H+ + 7,8-Dihydroneopterin 3'-triphosphate (rxn00299, EC 3.5.4.16)
- 2 Phosphate + Molybdopterin => 2 H2O + 7,8-Dihydroneopterin 3'-triphosphate (rxn03172)
- 2,5-Diamino-6-(5'-triphosphoryl-3',4'-trihydroxy-2'-oxopentyl)- amino-4-oxopyrimidine => H2O + 7,8-Dihydroneopterin 3'-triphosphate (rxn03174, EC 3.5.4.16)
- GTP => Formate + 7,8-Dihydroneopterin 3'-triphosphate (rxn30690)
Consumed in:
- 7,8-Dihydroneopterin 3'-triphosphate <=> Triphosphate + 6-Pyruvoyltetrahydropterin (rxn02986, EC 4.2.3.12)
- 3 H2O + 7,8-Dihydroneopterin 3'-triphosphate => 3 Phosphate + 2 H+ + Dihydroneopterin (rxn03167, EC 3.1.3.1)
- H2O + 7,8-Dihydroneopterin 3'-triphosphate => PPi + H+ + Dihydroneopterin phosphate (rxn03173, EC 3.6.1.-, 3.6.1.67)
- 7,8-Dihydroneopterin 3'-triphosphate <=> dihydromonapterin-triphosphate (rxn08341, EC 5.-.-.-, 5.1.99.7)
- Formate + 7,8-Dihydroneopterin 3'-triphosphate => 2 H2O + GTP (rxn11232)
- H2O + 7,8-Dihydroneopterin 3'-triphosphate <=> H+ + Acetaldehyde + Triphosphate + 6-Carboxy-5,6,7,8-tetrahydropterin (rxn16806, EC 4.1.2.50)
- H2O + 7,8-Dihydroneopterin 3'-triphosphate <=> PPi + Dihydroneopterin monophosphate (rxn30014)
- 7,8-Dihydroneopterin 3'-triphosphate => PPi + Dihydroneopterin phosphate (rxn30694)
- 7,8-Dihydroneopterin 3'-triphosphate <=> 6-hydroxymethyl dihydropterin + glycolaldehyde triphosphate (rxn48219, EC 4.1.2.60)